# guanine nucleotide-binding protein subunit alpha-12
KEGG ortholog K04346
Symbol: GNA12

Pathways:
* MAPK signaling pathway (map04010)
* cGMP-PKG signaling pathway (map04022)
* Sphingolipid signaling pathway (map04071)
* Phospholipase D signaling pathway (map04072)
* Hormone signaling (map04081)
* Vascular smooth muscle contraction (map04270)
* Axon regeneration (map04361)
* Long-term depression (map04730)
* Regulation of actin cytoskeleton (map04810)
* Parathyroid hormone synthesis, secretion and action (map04928)
* Pathogenic Escherichia coli infection (map05130)
* Human cytomegalovirus infection (map05163)
* Pathways in cancer (map05200)

Diseases:
* Diffuse large B-cell lymphoma, not otherwise specified (H02434)

Functional classification:
* KEGG Orthology (KO) > Brite Hierarchies > Protein families: signaling and cellular processes > Exosome
* KEGG Orthology (KO) > Brite Hierarchies > Protein families: signaling and cellular processes > GTP-binding proteins
* Exosome > Exosomal proteins > Exosomal proteins of hepatic cells
* GTP-binding proteins > Heterotrimeric G-proteins > Alpha Subunits > Alpha type 4 (G12/13)

Genes in model organisms:
* Homo sapiens (human): GNA12
* Mus musculus (house mouse): Gna12
* Drosophila melanogaster (fruit fly): cta
* Caenorhabditis elegans (nematode): gpa-12
* Rattus norvegicus (rat): Gna12
* Danio rerio (zebrafish): gna12a

References:
* Chan AM et al. Expression cDNA cloning of a transforming gene encoding the wild-type G alpha 12 gene product. Mol Cell Biol 13:762-8 (1993) PMID:8423800
* Gan X et al. PRR5L degradation promotes mTORC2-mediated PKC-delta phosphorylation and cell migration downstream of Galpha12. Nat Cell Biol 14:686-96 (2012) doi:10.1038/ncb2507
